ARMCX4 (Homo sapiens): relations recorded in Comparative Toxicogenomics Database
Pathway Commons computed the links between genes from records about chemicals. Many just mean that two genes share a chemical or a treatment in the cited papers.

ARMCX4 has its expression controlled by NOG [PMID 27188386].
ARMCX4 is affected by 8-Br-cAMP [PMID 22079614]; FR900359 [PMID 37730182]; N(alpha)-methyl-L-tryptophan [PMID 31054353]; aflatoxin B1 [PMID 30157460]; benzo[a]pyrene [PMID 21569818, 27901495, 30157460, 32234424]; cadmium atom [PMID 35301059]; dorsomorphin [PMID 27188386]; entinostat [PMID 27188386]; nickel atom [PMID 24768652, 25583101]; nickel sulfate [PMID 22714537]; sodium arsenite [PMID 34032870]; valproic acid [PMID 23179753, 24383497, 26272509, 27188386]; vorinostat [PMID 27188386].